Possible Homo sapiens genes, matched automatically to the figure's text: CD24, PROS1, MUC1, CD47, CD80, CD86, HMGB1, LILRB1, TAM, SIRPA, BTLA

Caption: Innate immune checkpoints influencing DC function in the TME. A variety of innate immune checkpoints may limit DC function within the TME when engaged by ligands expressed on or secreted by tumor cells or other tumor‐associated populations, such as Tregs. Signaling through these innate checkpoint receptors compromises several DC functions that are critical to the induction, stimulation, and maintenance of antitumor immune responses. Mechanisms indicated with “?” represent those that have yet to be directly demonstrated in DC but that have been identified as outcomes of checkpoint receptor engagement in other innate populations (ie, macrophages) regulated by the same checkpoint pathway. Many of these checkpoint pathways are now targets for therapeutic interventions that aim to enhance the antitumor immune functions of DC, as described in detail in the main text
Paper: Tumor microenvironmental influences on dendritic cell and T cell function: A focus on clinically relevant immunologic and metabolic checkpoints. Kristian M. Hargadon. Clin Transl Med. 2020 Jan-Dec;10(1):374-411. PMC7240858, F1
Pathway figure: Innate immune checkpoints influencing DC function in the TME
